Caption: Models for the effects of inactivation versus activation of the Rb pathway. (A) Loss of Rb leads to ectopic DNA synthesis, increased cell death, and incomplete differentiation. Unscheduled cell proliferation is often counteracted by apoptosis but in some cell types results in neoplastic transformation, that is, retinoblastoma in human and pituitary tumors in the mouse. Inhibition of proapoptotic pathways (e.g., inactivation of p53) cooperates with loss of Rb during cancer progression. Impaired differentiation in Rb-deficient mice may be an indirect effect due to the ectopic cell proliferation and apoptosis that perturb the differentiation program. Alternatively, Rb may be required for the onset of terminal differentiation via direct or indirect stimulation of differentiation factors (e.g., glucocorticoid receptor, C/EBP, MyoD, etc.). (B) As shown in this study, activation of Rb in the mammary gland results in suppression of cell proliferation, precocious differentiation, extended survival of the mammary epithelium, and mammary tumors. The precocious differentiation may reflect the ability of activate Rb to extend the survival of differentiated cells and/or to directly promote differentiation. We propose that inhibition of apoptosis by active Rb can lead to the accumulation of oncogenic alterations and neoplastic transformation in susceptible tissues such as the mammary epithelium.
Paper: Activation of retinoblastoma protein in mammary gland leads to ductal growth suppression, precocious differentiation, and adenocarcinoma. Zhe Jiang, et al. J Cell Biol. 2002 Jan 7;156(1):185-198. PMC2173568, F9
Pathway figure: Models for the effects of inactivation versus activation of the Rb pathway
